A KEGG ortholog group

Functional classification
KEGG Orthology (KO) > Brite Hierarchies > Protein families: genetic information processing > Ubiquitin system
Ubiquitin system > Ubiquitin ligases (E3) > Multi subunit type E3 > Cul4 complex > Target recognizing subunit (DCAF)

Name of this ortholog: DDB1- and CUL4-associated factor 6
KEGG ortholog K11795
Symbol: DCAF6, IQWD1, NRIP, ARCAP

Genes in model organisms
Homo sapiens (human): DCAF6
Mus musculus (house mouse): Dcaf6
Rattus norvegicus (rat): Dcaf6
Danio rerio (zebrafish): dcaf6
Schizosaccharomyces pombe (fission yeast): iqw1

References
Tsai TC et al. NRIP, a novel nuclear receptor interaction protein, enhances the transcriptional activity of nuclear receptors. J Biol Chem 280:20000-9 (2005) doi:10.1074/jbc.M412169200
